Curated chemical-gene interactions, Comparative Toxicogenomics Database
Organism: Homo sapiens

The compound results in decreased expression of mRNA:
- LYNX1, SLURP1 (PMID 17280689)

The compound results in increased methylation of promoter:
- MGMT (PMID 25520135)

Interactions in context:
- [CYP2E1 protein co-treated with POR protein co-treated with CYB5B protein] results in increased susceptibility to the compound (PMID 11733072)
- CYP2A6 gene polymorphism affects the metabolism of the compound (PMID 22569203)
- CYP2A6 protein affects the metabolism of and results in increased activity of the compound (PMID 12505289)
- CYP2A6 protein results in increased metabolism of and results in increased activity of the compound (PMID 12487152)
- OGG1 affects the susceptibility to the compound (PMID 38467300)

Compound: Nitrosamines (MeSH D009602)
